MNXR202786: pentaprenyl-diphosphate diphosphate-lyase [cyclizing, colleterpenol-forming]

Reaction: diphosphate (MNXM11) + colleterpenol (MNXM1378019) = all-trans-hexaprenyl diphosphate (MNXM726465) + H2O (WATER)
Mass and charge balanced.
Compounds:
- diphosphate (MNXM11; chebi:33019), HO7P2, charge -3, SMILES [H]OP(=O)([O-])OP(=O)([O-])[O-]
- colleterpenol (MNXM1378019; chebi:192981), C30H50O, charge 0, SMILES CC(C)=CCC/C(C)=C/CC[C@](C)(O)[C@H]1C/C=C(\C)CC/C=C(\C)CC/C=C(\C)CC1
- all-trans-hexaprenyl diphosphate (MNXM726465; chebi:58179), C30H49O7P2, charge -3, SMILES CC(C)=CCC/C(C)=C/CC/C(C)=C/CC/C(C)=C/CC/C(C)=C/CC/C(C)=C/COP(=O)([O-])OP(=O)([O-])[O-]
- H2O (WATER; mnx:WATER), H2O, charge 0, SMILES [H]O[H]
EC numbers: 4.2.3.213 (colleterpenol synthase)

The same reaction in each source database:
- KEGG R13228 (pentaprenyl-diphosphate diphosphate-lyase [cyclizing, colleterpenol-forming]): all-trans-Hexaprenyl diphosphate + H2O <=> Colleterpenol + Diphosphate
- Rhea 77979: all-trans-hexaprenyl diphosphate + H2O = colleterpenol + diphosphate
